Pathway: XMP biosynthesis via salvage pathway
Organism: Pseudomonas putida (strain ATCC 47054 / DSM 6125 / CFBP 8728 / NCIMB 11950 / KT2440)

Class: Purine metabolism

Sub-pathway: XMP from xanthine
Step 1 of 1: Xanthine phosphoribosyltransferase, gene xpt (PP_5265), UniProt Q88CB6, EC 2.4.2.22
  XMP + diphosphate = xanthine + 5-phospho-alpha-D-ribose 1-diphosphate [RHEA:10800]
  Location: Cytoplasm
  Evidence for the pathway: by sequence model
